TRIM38 (tripartite motif containing 38)
Signalling relations curated in SPIKE. Organism: Homo sapiens.

Interacts with: RIPK1 (Y2H) [PMID 11854271]